# Class C VPS complex (hVPS11, hVPS16, hVPS18, rVPS33a)
Organism: Mammalia
Source: CORUM 5.0

Subunits:
- VPS11
- VPS16
- VPS18
- Vps33a